A pathway in Homo sapiens.

How the pathway is wired:
- KE1816: Mitochondrial dysfunction EMPTY is linked to [Disorders of mitochondrial homeostatis, dynamics, protein import, and quality control]
- KE1816: Mitochondrial dysfunction EMPTY -> KE1392: Increase, Oxidative Stress
- KE1392: Increase, Oxidative Stress is linked to [Oxidative damage response]
- KE1392: Increase, Oxidative Stress is linked to [Oxidative stress response]
- KE1392: Increase, Oxidative Stress is linked to [Molecular pathway for oxidative stress]
- KE1392: Increase, Oxidative Stress -> KE1943: Hyperphosphorylation of Tau
- KE1945: Dysfunctional Autophagy is linked to [Autophagy]
- KE1945: Dysfunctional Autophagy -> KE1942: Accumulation, Cytosolic toxic Tau oligomers
- KE1942: Accumulation, Cytosolic toxic Tau oligomers -> KE188: Neuroinflammation
- KE1942: Accumulation, Cytosolic toxic Tau oligomers -> KE1582: Impaired axonial transport
- KE188: Neuroinflammation is linked to [Neuroinflammation]
- KE188: Neuroinflammation is linked to [Neuroinflammation and glutamatergic signaling]
- KE188: Neuroinflammation is linked to [Post-COVID neuroinflammation]
- KE188: Neuroinflammation -> KE386: Decrease of neuronal network function
- KE386: Decrease of neuronal network function is linked to [Disruption of postsynaptic signaling by CNV]
- KE386: Decrease of neuronal network function -> KE1941: Memory Loss
- KE1582: Impaired axonial transport -> KE1944: Synaptic dysfunction
- KE1944: Synaptic dysfunction is linked to [Synaptic vesicle pathway]
- KE1944: Synaptic dysfunction -> KE386: Decrease of neuronal network function

Pathway name: Cholesterol/glucose dysmetabolism and tau pathology leading to memory loss in Alzheimer's disease
Homo sapiens pathway, WikiPathways WP5707
Classified as: brain disease pathway; CNS neuron (sensu Vertebrata); astrocyte

Molecular Adverse Outcome Pathway for AOP 429, "A cholesterol/glucose dysmetabolism initiated Tau-driven AOP toward memory loss (AO) in sporadic Alzheimer's Disease with plausible MIE's plug-ins for environmental neurotoxicants". Key Event nodes and the relationships between them are from AOP-Wiki RDF 97191db (2026-08-01); the green pathway nodes are the molecular pathways mapped to each Key Event and approved in the molAOP Builder (snapshot 2026-08-13).

Linked pathways: Synaptic vesicle pathway; Disorders of mitochondrial homeostatis, dynamics, protein import, and quality control; Disruption of postsynaptic signaling by CNV; Oxidative stress response; Autophagy; Oxidative damage response; Neuroinflammation; Post-COVID neuroinflammation; Neuroinflammation and glutamatergic signaling; Molecular pathway for oxidative stress
Notes on components:
- [Synaptic vesicle pathway]: molAOP Builder mapping: high confidence, other connection; assessment relationship=bidirectional, basis=known, specificity=includes, coverage=keysteps; approved 2026-08-10T07:48:02.388119
- [Disorders of mitochondrial homeostatis, dynamics, protein import, and quality control]: molAOP Builder mapping: high confidence, other connection; assessment relationship=bidirectional, basis=likely, specificity=includes, coverage=keysteps; approved 2026-08-10T08:06:10.130286
- [Disruption of postsynaptic signaling by CNV]: molAOP Builder mapping: medium confidence, other connection; assessment relationship=bidirectional, basis=likely, specificity=includes, coverage=minor; approved 2026-08-10T11:57:54.039192
- [Oxidative stress response]: molAOP Builder mapping: high confidence, responsive connection; assessment relationship=None, basis=None, specificity=None, coverage=None; approved 2026-03-03T11:59:04.831564
- [Autophagy]: molAOP Builder mapping: high confidence, other connection; assessment relationship=bidirectional, basis=known, specificity=specific, coverage=complete; approved 2026-08-10T07:47:39.937104
- [Oxidative damage response]: molAOP Builder mapping: high confidence, responsive connection; assessment relationship=responsive, basis=known, specificity=includes, coverage=minor; approved 2026-07-29T16:47:55.081287
- [Neuroinflammation]: molAOP Builder mapping: high confidence, other connection; assessment relationship=None, basis=None, specificity=None, coverage=None; approved 2026-02-12T10:40:08
- [Post-COVID neuroinflammation]: molAOP Builder mapping: high confidence, responsive connection; assessment relationship=None, basis=None, specificity=None, coverage=None; approved 2026-02-11T11:29:39
- [Neuroinflammation and glutamatergic signaling]: molAOP Builder mapping: medium confidence, other connection; assessment relationship=bidirectional, basis=likely, specificity=includes, coverage=minor; approved 2026-08-11T11:44:36.620106
- [Molecular pathway for oxidative stress]: molAOP Builder mapping: high confidence, other connection; assessment relationship=None, basis=None, specificity=None, coverage=None; approved 2026-03-03T08:48:52.213466
References:
- Martens M et al. (2022) Providing Adverse Outcome Pathways from the AOP-Wiki in a Semantic Web Format to Increase Usability and Accessibility of the Content Appl In Vitro Toxicol. PMID 35388368
- Martens M et al. (2018) Introducing WikiPathways as a Data-Source to Support Adverse Outcome Pathways for Regulatory Risk Assessment of Chemicals and Nanomaterials Front Genet. PMID 30622555